Comparative proteomic study reveals the enhanced immune response with the blockade of interleukin 10 with anti-IL-10 and anti-IL-10 receptor antibodies in human U937 cells
Comparative proteomic study reveals the enhanced immune response with the blockade of interleukin 10 with anti-IL-10 and anti-IL-10 receptor antibodies in human U937 cells. Guoying Ni, et al. PLoS One. 2019;14(3):e0213813. PMC6428271, F5

(A) the modulation of the death receptor signalling pathway by LPS+anti-IL10 antibody and (B) the modulation of the PI3K/AKT signalling pathway by LPS+anti-IL10R antibody. The up-/down-regulations of proteins are indicated by nodes with a range of red and green intensities. The activation or inhibition of certain signalling was shown in orange or blue, respectively. Lines connecting the proteins represent known interactions, and arrows indicate the directions of up-/down-stream regulations.

Automatic matches of the figure's words to Homo sapiens gene names (unchecked): FAS, TNF, TBK1, FADD, TRADD, DAXX, TRAF2, XIAP, DIABLO, HTRA2, CYCS, DFFA, LMNA, DFFB, LIMK1, SPTAN1, GAS2, ARHGDIB, ILK, PDK1, CDC37, MCL1, BAD, MDM2, RHEB, NANOG, MTOR, EIF4E, ACIN1
